# scm-like with four MBT domains protein
KEGG ortholog K26269
Symbol: SFMBT

## Pathways
Polycomb repressive complex (map03083)

## Functional classification
KEGG Orthology (KO) > Brite Hierarchies > Protein families: genetic information processing > Chromosome and associated proteins
Chromosome and associated proteins > Eukaryotic type > Histone modification proteins > Polycomb repressive complex (PRC) and associated proteins > Canonical PRC1 (PRC1.2/1.4) > PRC1.4 specific proteins

## Genes in model organisms
Homo sapiens (human): SFMBT1, SFMBT2
Mus musculus (house mouse): Sfmbt2, Sfmbt1
Drosophila melanogaster (fruit fly): Sfmbt
Rattus norvegicus (rat): Sfmbt2, Sfmbt1
Danio rerio (zebrafish): sfmbt1, sfmbt2

## Cross-references
GO: 0003714 0042393

## References
Morel S et al. Processing of some antigens by the standard proteasome but not by the immunoproteasome results in poor presentation by dendritic cells. Immunity 12:107-17 (2000) doi:10.1016/s1074-7613(00)80163-6
Lee K et al. Regulation of DU145 prostate cancer cell growth by Scm-like with four mbt domains 2. J Biosci 38:105-12 (2013) doi:10.1007/s12038-012-9283-6
